Possible Homo sapiens genes, matched automatically to the figure's text: C1QTNF6, PIK3CA, PIK3CB, PIK3CD, PIK3CG, PIK3R3, PIK3R4, PIK3R5, PIK3R6, PIK3R1, PIK3R2, IGF1, AKT1, AKT2, AKT3, MTOR

Caption: CTRP6 affects angiogenesis, proliferation, migration, and invasion through activation of the PI3K/AKT signaling pathway during cancer progression
Paper: CTRP6 in Cancer: Mechanistic Insights and Therapeutic Potential. Muhammad Zubair Mehboob, et al. Cancers (Basel). 2025 Nov;17(21). PMC12607466, F3
Pathway figure: CTRP6 in Cancer: Mechanistic Insights and Therapeutic Potential
